ILE transport in Acinetobacter baumannii AYE
Subsystem of iCN718, a genome-scale metabolic model of Acinetobacter baumannii AYE. It holds 2 reactions and 1 gene.

reaction | equation | compartment | EC | gene rule | PMID
L-isoleucine transport via ABC system | ATP C10H12N5O13P3 [cytosol] + H2O [cytosol] + L-Isoleucine [extracellular space] -> ADP C10H12N5O10P2 [cytosol] + H+ [cytosol] + L-Isoleucine [cytosol] + Phosphate [cytosol] | several | - | - | -
L isoleucine reversible transport via proton symport | H+ [extracellular space] + L-Isoleucine [extracellular space] -> H+ [cytosol] + L-Isoleucine [cytosol] | several | - | ABAYE_RS08425 | -